Reaction: (2S)-naringenin 7-O-beta-D-glucoside + beta-L-rhamnose = naringin + H2O
Mass and charge balanced.
Compounds:
- (2S)-naringenin 7-O-beta-D-glucoside (MNXM1108310; chebi:28327), C21H22O10, charge 0, SMILES O=C1C[C@@H](C2=CC=C(O)C=C2)OC2=C1C(O)=CC(O[C@@H]1O[C@H](CO)[C@@H](O)[C@H](O)[C@H]1O)=C2
- beta-L-rhamnose (MNXM5074; chebi:27586), C6H12O5, charge 0, SMILES C[C@@H]1O[C@H](O)[C@H](O)[C@H](O)[C@H]1O
- naringin (MNXM1371333; chebi:28819), C27H32O14, charge 0, SMILES C[C@@H]1O[C@@H](O[C@H]2[C@H](OC3=CC(O)=C4C(=O)C[C@@H](C5=CC=C(O)C=C5)OC4=C3)O[C@H](CO)[C@@H](O)[C@@H]2O)[C@H](O)[C@H](O)[C@H]1O
- H2O (WATER; mnx:WATER), H2O, charge 0, SMILES [H]O[H]

The same reaction in each source database:
- KEGG: Naringin + H2O <=> Naringenin 7-O-beta-D-glucoside + beta-L-Rhamnose
- MetaCyc: naringin + H2O => prunin + beta-L-rhamnopyranose
- ModelSEED: H2O + Naringin = beta-L-Rhamnose + Prunin

Names: naringin rhamnohydrolase; alpha-L-rhamnosidase
EC numbers: 3.2.1.40 (alpha-L-rhamnosidase)
Source identifiers: KEGG R13064, MetaCyc RXN-16248, ModelSEED rxn41673
MetaNetX MNXR119970
